ERK5 Signalling and Resistance to ERK1/2 Pathway Therapeutics: The Path Less Travelled?
ERK5 Signalling and Resistance to ERK1/2 Pathway Therapeutics: The Path Less Travelled?. Simon J. Cook, et al. Front Cell Dev Biol. 2022;10:839997. PMC9315226, F4

Off-target effects of common ERK5 inhibitors. The earliest ERK5 inhibitor, XMD8-92, has been used extensively to probe supposed roles of ERK5 kinase activity. However, XMD8-92 also inhibits binding of BRD4 to its target acetylated protein targets to modulate transcriptional processes. Indeed, XMD8-92 is equipotent for inhibition of ERK5 kinase activity and blockade of binding of BRD4 to ε-N-acetylated lysine-containing sequences. This “off-target” activity against a critical regulator of gene expression is shared by the closely related XMD17-109 and XMD-17-26 and likely accounts for the anti-inflammatory and anti-proliferative effects of these agents. For this reason they should no longer be employed in cellular or in vivo studies of ERK5 function and studies that have relied upon them should be revisited and viewed with caution. Second generation ERK5i that lack BRD4 activity have now been described and include the dual-ERK5/LRRK2 inhibitors, JWG-045 (XMD10-78), and JWG-071. ADTL-EI1712 inhibits ERK1, ERK2, and ERK5 and may find utility in the treatment of melanoma where resistance to BRAFi, MEKi or ERKi is sometimes driven activation of ERK5; however, it is not known if ADTL-EI1712 has BRD4 activity. AX15836, compound 46, and BAY-885 lack BRD4 binding activity and are currently the most potent and selective inhibitors of ERK5 kinase activity and the preferred options for selective inhibition of ERK5 kinase activity in cells and in vivo. Finally, ERK5 activation can also be prevented by the potent and selective MEK5 inhibitors BIX02188 and BIX02189.

Text mining of the figure suggests these Homo sapiens genes: BRAF, LRRK2, BRD4
